# Tourette syndrome
KEGG disease H00862
Category: Mental and behavioural disorder

Tourette's syndrome (TS) is a developmental neuropsychiatric disorder characterized by chronic motor and vocal tics. Rare functional variants in the neuronal transmembrane molecule SLITRK1 have been associated with TS. The SLITRK1 gene is expressed in brain regions and it appears to play a role in dendritic growth. Another possible rare genetic cause of TS is a mutation in the HDC gene. The HDC gene encodes for L-histidine decarboxylase, which is the rate-limiting enzyme that catalyzes the biosynthesis of histamine from histidine.

Genes
* SLITRK1 (SLIT and NTRK like family member 1)
* HDC (histidine decarboxylase)

Pathways
* Histidine metabolism (hsa00340)
* IGSF CAM signaling (hsa04517)

Networks
* Histidine metabolism (nt06037)
* Neuroactive ligand signaling (nt06544)
* IgSF CAM signaling (nt06546)

Drugs
* Haloperidol
* Haloperidol lactate
* Pimozide

Classification
* Human diseases in ICD-11 classification > 08 Diseases of the nervous system > Movement disorders > 8A05  Tic disorders
* Pathway-based classification of diseases > Amino acid metabolism > nt06037  Histidine metabolism
* Pathway-based classification of diseases > Cellular process > nt06544  Neuroactive ligand signaling
* Pathway-based classification of diseases > Cellular process > nt06546  IgSF CAM signaling

Cross-references
* ICD-11: 8A05.00
* MeSH: D005879
* OMIM: 137580

References
* State MW. The genetics of Tourette disorder. Curr Opin Genet Dev 21:302-9 (2011) doi:10.1016/j.gde.2011.01.007
* Bloch M et al. Recent advances in Tourette syndrome. Curr Opin Neurol 24:119-25 (2011) PMID:21386676 [Drug]
* Abelson JF et al. Sequence variants in SLITRK1 are associated with Tourette's syndrome. Science 310:317-20 (2005) PMID:16224024 [SLITRK1]
* Ercan-Sencicek AG et al. L-histidine decarboxylase and Tourette's syndrome. N Engl J Med 362:1901-8 (2010) PMID:20445167 [HDC]
